L-threonine biosynthesis in Halobacterium salinarum (strain ATCC 29341 / DSM 671 / R1)

Class: Amino-acid biosynthesis

Sub-pathway: L-threonine from L-aspartate
Step 4 of 5: Homoserine kinase, gene thrB (OE_3531R), UniProt B0R6D7, EC 2.7.1.39
  L-homoserine + ATP = O-phospho-L-homoserine + ADP + H(+) [RHEA:13985]
  Location: Cytoplasm
  Function: Catalyzes the ATP-dependent phosphorylation of L-homoserine to L-homoserine phosphate.
  Evidence for the pathway: by sequence model
